Curated chemical-gene interactions, Comparative Toxicogenomics Database
Organism: Homo sapiens

Interactions in context:
- the compound binds to and results in decreased activity of NR3C1 protein (PMID 27633901)
- the compound binds to and results in decreased activity of PPARG protein (PMID 27633901)

Compound: fenchone (MeSH C027327)
